MNXR168187: tRNA pseudouridine(38/39) synthase

Reaction: uridine(38/39) in tRNA (MNXM1089921) = pseudouridine(38/39) in tRNA (MNXM1089922)
Not balanced or not checked.
Compounds:
- uridine(38/39) in tRNA (MNXM1089921; rheaG:10117)
- pseudouridine(38/39) in tRNA (MNXM1089922; rheaG:10118)
EC numbers: 5.4.99.45 (tRNA pseudouridine(38/39) synthase)

The same reaction in each source database:
- Rhea 42564: uridine(38/39) in tRNA = pseudouridine(38/39) in tRNA
